Possible Homo sapiens genes, matched automatically to the figure's text: CD36, STAT3, UNK

Caption: Molecular interactions in Immunometabolism governing lipid metabolic disorders. Induction of Leptin receptor, GF receptors, TLR receptors and CD36 receptors lead to the activation of STAT3, mTORC1, XBP‐1 (through IRE‐1α) and HIF‐1α that steer to interference in lipid metabolism. Additionally, mitochondria also respond to high‐fat contents and divide the pyruvate pathway into lactate and OXPHOS that ultimately decide the inflammatory fate
Paper: Immunometabolism features of metabolic deregulation and cancer. Xue Wang, et al. J Cell Mol Med. 2019 Feb;23(2):694-701. PMC6349168, F1
Pathway figure: Molecular interactions in Immunometabolism governing lipid metabolic disorders
